Wnt and Hippo pathways in regulatory T cells: a NOTCH above in asthma
Wnt and Hippo pathways in regulatory T cells: a NOTCH above in asthma. Hamida Hammad, et al. Nat Immunol. ;21(11):1313-1314. PMC7610869, F1

Notch4+ regulatory T cells contribute to Th2 immunity to allergens and air pollutants. Following uptake of ultrafine particles, alveolar macrophages release high amounts of IL-6, which promotes Notch4 expression on induced regulatory T cells. Notch4 signaling leads to the activation of the Hippo and of the Wnt pathway. Both pathways are sufficient to shift regulatory T cells away from immunoregulation. Instead, the Wnt and Hippo pathways activate a Th2 and Th17 program in Notch4+regulatory T cells. In addition, the Wnt pathway allows GDF-15 release by these cells, and GDF-15 triggers IL-13 release by ILC2. The cytokine milieu induced by Notch4+ regulatory T cells allows asthma feature to develop and to maintain.
